Eef1d: innate immunity interactions
Curated in InnateDB. Organism: Mus musculus.

Cd40 interacts with Eef1d (physical association). anti bait coimmunoprecipitation, T cell, spleen, PMID 22685601